Pathway figure: Liver manages a complex antigenic load from the blood, relying on immune tolerance mechanisms and mainly LPS tolerance
Paper: Interplay of Extracellular Vesicles and TLR4 Signaling in Hepatocellular Carcinoma Pathophysiology and Therapeutics. Stavros P. Papadakos, et al. Pharmaceutics. 2023 Oct;15(10). PMC10610499, F3
Text mining of the figure suggests these Homo sapiens genes: MYD88, TRAF6, TLR4

Caption: The liver manages a complex antigenic load from the blood, relying on immune tolerance mechanisms and mainly LPS tolerance. Myd88-dependent pathways activated after LPS engagement to the LPS-MD2 complex are negatively regulated in the case of LPS rechallenge. The main mechanisms include the increased activity of TLR4 negative regulators (i.e., IRAK-M,A20), decreased TLR4-Myd88 association, decreased IRAKs activity, decreased IkBα degradation resulting in decreased NF-κΒ nuclear translocation, and the decreased MAPK-mediated activation of JNK,p38 and ERK, resulting in decreased AP-1 induced transcription. The net result of these alterations is a reduction in the expression of proinflammatory cytokines after repeated exposure to LPS. AP-1, activator protein 1; ERKs, extracellular signal-regulated kinase; IRAKs, IL-1 receptor-associated kinases; JNK, c-Jun N-terminal kinase; LPS, lipopolysaccharide; MAPK,mitogen-activated protein kinase; MD2, myeloid differentiation factor 2; NF-κΒ, nuclear factor-kappa B; TLR4, Toll-like receptor 4; TRAF, tumor necrosis factor receptor-associated factor. Created with BioRender.com.
